F12 (coagulation factor XII (Hageman factor))
Signalling relations curated in SPIKE. Organism: Homo sapiens.

- Upstream: KNG1 activates (+) F12. Extracted automatically from Kegg XML filespath:hsa04610
- Downstream: F12 activates (+) KLKB1. Extracted automatically from Kegg XML filespath:hsa04610
- Downstream: F12 activates (+) PLG. Extracted automatically from Kegg XML filespath:hsa04610
- Downstream: F12 regulates (effect not stated) C3 by indirect. Extracted automatically from Kegg XML filespath:hsa04610
- Interacts with: APP (IP) [PMID 16189514]; GP1BA (IP) [PMID 16189514]; CD93 (IP) [PMID 16189514]